MNXR204154: reaction in the MetaNetX namespace

Reaction: UDP (MNXM1102128) + keratan sulfate II biosynthesis, precursor 3 (MNXM1560640) + 2 H(+) (MNXM1) = UDP-N-acetyl-alpha-D-glucosamine (MNXM1104529) + keratan sulfate II biosynthesis, precursor 2 (MNXM1560639)
Mass and charge balanced.
Compounds:
- UDP (MNXM1102128; chebi:58223), C9H11N2O12P2, charge -3, SMILES O=C1C=CN([C@@H]2O[C@H](COP(=O)([O-])OP(=O)([O-])[O-])[C@@H](O)[C@H]2O)C(=O)N1
- keratan sulfate II biosynthesis, precursor 3 (MNXM1560640; vmhM:ksii_core2_pre3), C50H79N5O36, charge -4, SMILES CC([O-])=N[C@@H]1[C@H](OC2[C@@H](CO)O[C@H](OC3[C@@H](CO)OC(OC[C@H](N)C(=O)O)[C@H](N=C(C)[O-])[C@H]3O)[C@H](O)[C@H]2O)O[C@@H](CO)[C@H](O[C@]2(C(=O)O)C[C@H](O)[C@@H](N=C(C)[O-])[C@H]([C@H](OC3O[C@H](CO)[C@H](OC4O[C@@H](CO)[C@H](O)[C@@H](O)[C@@H]4N=C(C)[O-])[C@H](O)[C@H]3O)[C@H](O)CO)O2)[C@H]1O
- H(+) (MNXM1; mnx:PROTON), H, charge 1, SMILES [H+]
- UDP-N-acetyl-alpha-D-glucosamine (MNXM1104529; chebi:57705), C17H25N3O17P2, charge -2, SMILES CC(=O)N[C@H]1[C@@H](OP(=O)([O-])OP(=O)([O-])OC[C@H]2O[C@@H](N3C=CC(=O)NC3=O)[C@H](O)[C@@H]2O)O[C@H](CO)[C@@H](O)[C@@H]1O
- keratan sulfate II biosynthesis, precursor 2 (MNXM1560639; vmhM:ksii_core2_pre2), C42H67N4O31, charge -3, SMILES CC([O-])=N[C@@H]1[C@H](OC2[C@@H](CO)O[C@H](OC3[C@@H](CO)OC(OC[C@H](N)C(=O)O)[C@H](N=C(C)[O-])[C@H]3O)[C@H](O)[C@H]2O)O[C@@H](CO)[C@H](O[C@]2(C(=O)O)C[C@H](O)[C@@H](N=C(C)[O-])[C@H]([C@H](OC3O[C@H](CO)[C@H](O)[C@H](O)[C@H]3O)[C@H](O)CO)O2)[C@H]1O

The same reaction in each source database:
- VMH AG13T1g: UDP-N-acetyl-alpha-D-glucosamine(2-) + keratan sulfate II biosynthesis, precursor 2 => h + UDP + keratan sulfate II biosynthesis, precursor 3
